Reaction: UDP-D-glucose + trans-Resveratrol <-> UDP + Resveratroloside (SABIO-RK)

Arabidopsis thaliana: Hexosyltransferases (EC 2.4.1), UGT71C1 (O82381). Source: Substrate specificities of family 1 UGTs gained by domain swapping (PMID 19261311).
  UDP-D-glucose + trans-Resveratrol => Resveratroloside + UDP
Arabidopsis thaliana: Hexosyltransferases (EC 2.4.1), UGT71C1 (O82381), UGT71C2 (O82382). Source: Substrate specificities of family 1 UGTs gained by domain swapping (PMID 19261311).
  trans-Resveratrol + UDP-D-glucose => Resveratroloside + UDP
Arabidopsis thaliana: Hexosyltransferases (EC 2.4.1), UGT71C1 (O82381), UGT71E1 (Q6VAB2). Source: Substrate specificities of family 1 UGTs gained by domain swapping (PMID 19261311).
  UDP-D-glucose + trans-Resveratrol => UDP + Resveratroloside
Arabidopsis thaliana: Hexosyltransferases (EC 2.4.1), UGT71C2 (O82382), UGT71E1 (Q6VAB2). Source: Substrate specificities of family 1 UGTs gained by domain swapping (PMID 19261311).
  trans-Resveratrol + UDP-D-glucose => UDP + Resveratroloside
Stevia rebaudiana: Hexosyltransferases (EC 2.4.1), UGT71E1 (Q6VAB2). Source: Substrate specificities of family 1 UGTs gained by domain swapping (PMID 19261311).
  trans-Resveratrol + UDP-D-glucose => Resveratroloside + UDP
Stevia rebaudiana: Hexosyltransferases (EC 2.4.1), UGT71E1 (Q6VAB2), UGT71C1 (O82381). Source: Substrate specificities of family 1 UGTs gained by domain swapping (PMID 19261311).
  trans-Resveratrol + UDP-D-glucose => Resveratroloside + UDP